Data on one enzyme class from the literature (BRENDA) (part 2 of 2)
Reaction: D-psicose = D-fructose

Park, C.S.; Park, C.S.; Shin, K.C.; Oh, D.K. Production of d-psicose from D-fructose by whole recombinant cells with high-level expression of D-psicose 3-epimerase from Agrobacterium tumefaciens (2016), J. Biosci. Bioeng., 121, 186-190 .
Organisms: Agrobacterium tumefaciens, Agrobacterium tumefaciens C58 / ATCC 33970
Natural substrates and products: D-fructose <=> D-psicose [Agrobacterium tumefaciens, Agrobacterium tumefaciens C58 / ATCC 33970]
Function: structure homology modeling and substrate docking the double-site variant I33L-S213C DPEase based on the crystal structure of DPEase from Agrobacterium tumefaciens, PDB Id 2HK0, as a template [Agrobacterium tumefaciens]
Variants: I33L-S213C (site-directed mutagenesis, structure homology modeling and substrate docking the double-site variant I33L-S213C DPEase on the crystal structure of DPEase from Agrobacterium tumefaciens, PDB Id 2HK0, as a template. Production of D-psicose from D-fructose by whole recombinant cells and its crude enzyme under optimized conditions, overview) [Agrobacterium tumefaciens]
Subunits: x * 33000, recombinant His-tagged mutant enzyme, SDS-PAGE [Agrobacterium tumefaciens]
pH optimum: 8.5 (recombinant His-tagged mutant enzyme in vivo in recombinant cells) [Agrobacterium tumefaciens]
Temperature optimum: 60 °C (recombinant His-tagged mutant enzyme in vivo in recombinant cells) [Agrobacterium tumefaciens]
Thermal stability: 50-55 °C (half-lives of whole recombinant cells at 50°C and 55°C are 125 and 177% higher than those of its double-site variant enzyme, respectively. The thermostability of whole cells is higher than that of enzyme) [Agrobacterium tumefaciens]
Cloning: gene agtu, subcloning in Escherichia coli strain ER2566, expression of recombinant His-tagged enzyme mutant I33L-S213C in Agrobacterium tumefaciens at high level, optimal at optimal at 60x02C, pH 8.5, 4 g/l cells, and 700 g/l D-fructose. The recombinant cells produced 230 g/l D-psicose after 40 min, with a conversion yield of 33% w/w, a volumetric productivity of 345 g/l/h, and a specific productivity of 86.2 g/g/h [Agrobacterium tumefaciens]
Purification: recombinant His-tagged enzyme from Agrobacterium tumefaciens by nickel affinity chromatography, and dialysis [Agrobacterium tumefaciens]

Enzyme: EC 5.1.3.B12: Agrobacterium tumefaciens D-psicose 3-epimerase.
Park 2016, Protein: dpe (A9CH28) [Agrobacterium tumefaciens, Agrobacterium tumefaciens C58 / ATCC 33970]
Park 2016, Names used: DPEase [Agrobacterium tumefaciens]